Organism: Arabidopsis thaliana
Source: AraCyc PMN 17

Reaction steps:
1. 2 (2E,6E)-farnesyl pyrophosphate => presqualene pyrophosphate + pyrophosphate (EC 2.5.1.103)
   enzyme: squalene synthase, encoded by SQS2 (AT4G34650); evidence: PMID 9363754. Note: Squalene synthase (SQS) is an endoplasmic reticulum enzyme that converts two molecules of farnesyl diphosphate into squalene. It is a bifunctional enzyme that catalyzes i) the condensation of two farnesyl diphosphate molecules into a presqualene diphosphate intermediate, then ii) the reductive rearrangement of this intermediate into squalene in the presence of NADPH and Mg2+. In Arabidopsis SQS has two isoforms: SQS1 and SQS2, which are organized in tandem array [PMID 9363754]. SQS2 is highly homologous to SQS1.
   enzyme: squalene synthase, encoded by SQS1 (AT4G34640); evidence: PMID 7892265, 9363754. Note: Squalene synthase (SQS) is an endoplasmic reticulum enzyme that converts two molecules of farnesyl diphosphate into squalene. It is a bifunctional enzyme that catalyzes i) the condensation of two farnesyl diphosphate molecules into a presqualene diphosphate intermediate, then ii) the reductive rearrangement of this intermediate into squalene in the presence of NADPH and Mg2+. In Arabidopsis SQS has two isoforms: SQS1 and SQS2, which are organized in tandem array [PMID 9363754].
2. presqualene pyrophosphate + NAD(P)H + H+ => squalene + NAD(P)+ + pyrophosphate (EC 2.5.1.21)
   enzyme: squalene synthase, encoded by SQS2 (AT4G34650); evidence: PMID 9363754. Note: Squalene synthase (SQS) is an endoplasmic reticulum enzyme that converts two molecules of farnesyl diphosphate into squalene. It is a bifunctional enzyme that catalyzes i) the condensation of two farnesyl diphosphate molecules into a presqualene diphosphate intermediate, then ii) the reductive rearrangement of this intermediate into squalene in the presence of NADPH and Mg2+. In Arabidopsis SQS has two isoforms: SQS1 and SQS2, which are organized in tandem array [PMID 9363754]. SQS2 is highly homologous to SQS1.
   enzyme: squalene synthase, encoded by SQS1 (AT4G34640); evidence: PMID 7892265, 9363754. Note: Squalene synthase (SQS) is an endoplasmic reticulum enzyme that converts two molecules of farnesyl diphosphate into squalene. It is a bifunctional enzyme that catalyzes i) the condensation of two farnesyl diphosphate molecules into a presqualene diphosphate intermediate, then ii) the reductive rearrangement of this intermediate into squalene in the presence of NADPH and Mg2+. In Arabidopsis SQS has two isoforms: SQS1 and SQS2, which are organized in tandem array [PMID 9363754].
3. squalene + dioxygen + a reduced [NADPH-hemoprotein reductase] => (3S)-2,3-epoxy-2,3-dihydrosqualene + H2O + an oxidized [NADPH-hemoprotein reductase] (EC 1.14.14.17)
   enzyme: squalene epoxidase, encoded by SQE3 (AT4G37760), SQE1 (AT1G58440), SQE2 (AT2G22830); evidence: PMID 17426032. Note: There are six putative squalene epoxidase genes in the Arabidopsis genome, SQE1 (At1g58440), SQE2 (At2g22830), SQE3 (At4g37760), SQE4 (At5g24140), SQE5 (At5g24150) and SQE6 (At5g24160). Only three of them, SQE1, SQE2 and SQE3, were able to complement a yeast mutant.
   enzyme: squalene monooxygenase, encoded by AT5G24160, AT5G24140, AT5G24155, AT5G24150
   enzyme: squalene monooxygenase, encoded by SQE1 (AT1G58440); evidence: PMID 17426032. Note: There are six putative squalene epoxidase genes in the Arabidopsis genome, SQE1 (At1g58440), SQE2 (At2g22830), SQE3 (At4g37760), SQE4 (At5g24140), SQE5 (At5g24150) and SQE6 (At5g24160). Only three of them, SQE1, SQE2 and SQE3, were able to complement a yeast mutant.

Genes (9): SQS2, SQS1, SQE3, SQE6, XF1, SQP2, SQE2, AT5G24155, SQP1

The pathway described above is: epoxysqualene biosynthesis

Identifier: PWY-5670
Pathway class: Triterpenoid Biosynthesis; Fatty Acid and Lipid Biosynthesis
Linked pathways: (2E,6E)-farnesyl pyrophosphate -> trans, trans-farnesyl pyrophosphate biosynthesis; campesterol -> brassinolide biosynthesis II -> brassinolide biosynthesis I
References: PMID 15200015, 4332649, 7892265, 9363754, 9988781, 691077, 458874, 12519197, 14660793, 10802170, 17928701

Summary:
Supporting evidence for this pathway in Arabidopsis thaliana col: This pathway is on the list of Common Viridiplantae Pathways (CVP) generated for the COMET project, which includes pathways that are thought to be present in all or most Viridiplantae species including algae. All UPP pathways are automatically imported into databases regardless of Pathologic predictions. Summary from MetaCyc: Squalene is a naturally occurring polyprenyl compound primarily known for its key role as an intermediate in sterol biosynthesis. The name originates from the scientific name for the shark (Squalus spp.), since shark liver oil is considered the richest source of squalene. However, squalene is abundant in many plant oils, including olive oil, palm oil, wheat-germ oil, amaranth oil, and rice bran oil. Squalene is structurally similar to β-carotene, and is produced in two steps from two molecules of (2E,6E)-farnesyl pyrophosphate which are joined and reduced by the enzyme EC 2.5.1.21. After its biosynthesis, squalene can be transported to other areas of the body for incorporation into tissues (in humans, about 60 percent of dietary squalene is absorbed and transported in serum to be distributed ubiquitously in different tissues, with the greatest concentration in the skin [PMID 9988781]) or it can be further metabolized by the enzyme EC 1.14.14.17, generating (3S)-2,3-epoxy-2,3-dihydrosqualene. The fate of (3S)-2,3-epoxy-2,3-dihydrosqualene varies in different organisms. In animals and fungi it is substrate for EC 5.4.99.7, an enzyme that generates lanosterol, a main gateway for the synthesis of all other sterols in these organisms, including cholesterol (see cholesterol biosynthesis I). In plants (3S)-2,3-epoxy-2,3-dihydrosqualene is processed by EC 5.4.99.8, which generates cycloartenol. This compound is then converted to many different sterol compounds (see phytosterol biosynthesis (plants)). Squalene and its derivatives appear to be very common in the Archaea. A study of the lipid composition of the thermophilic chemolithotroph Methanothermobacter thermautotrophicus showed that squalene was the major component of the non-polar lipids [PMID 691077]. Another study of the neutral lipids of nine species of methanogens found that squalene and/or hydrosqualene derivatives were the predominant components in eight of them [PMID 458874]. Sterol biosynthesis by eubacteria is very rare. However, steroid precursors including lanosterol and cycloartenol were isolated from several prokaryotes, including Stigmatella aurantiaca [PMID 12519197], Nannocystis exedens, Gemmata obscuriglobus [PMID 14660793] and Methylosphaera hansonii [PMID 10802170]. Genes encoding the enzymes MONOMER-14485 and MONOMER-14484 have been cloned from Methylococcus capsulatus, which produces several modified lanosterol products (see sterol biosynthesis (methylotrophs)) [PMID 17928701].
